Data on one enzyme class from the literature (BRENDA)
Reaction: hexadecanal + CoA + NAD+ = hexadecanoyl-CoA + NADH + H+
Natural substrates and products in Arabidopsis thaliana: heptadecanoyl-CoA + NADPH + H+ -> heptadecanal + CoA + NADP+ [Doan 2012]; hexadecanoyl-CoA + NADPH + H+ -> hexadecanal + CoA + NADP+ (preferred substrate) [Doan 2012]; no products are detected when using C18:1-CoA, 2-methyl-16:0-CoA, 2-methyl-18:0-CoA or C16:0 free fatty acid as substrates [Doan 2012]; octadecanoyl-CoA + NADPH + H+ -> octadecanal + CoA + NADP+ (low activity) [Doan 2012]; [hexadecanoyl]-acyl carrier protein + NADPH + H+ -> ? (preferred substrate) [Doan 2012]; hexadecanal + CoA + NAD+ -> hexadecanoyl-CoA + NADH + H+ [Doan 2016]
Substrates and products in Arabidopsis thaliana: hexadecanoyl-CoA + NADPH + H+ -> hexadecanal + CoA + NADP+ (highest activity) [Doan 2009]; octadecanoyl-CoA + NADPH + H+ -> octadecanal + CoA + NADP+ [Doan 2009]; tetradecanoyl-CoA + NADPH + H+ -> tetradecanal + CoA + NADP+ [Doan 2009]; Arabidopsis thaliana AtFAR2 has the ability to use both, C16:0-ACP and C16:0-CoA substrates for the production of C16:0- alcohol, purified enzyme AtFAR2 is specific for acyl-ACP substrates, AtFAR2 shows the highest activity towards C16:0-CoA, approximately 11times higher in comparison to the activity towards C18:0-CoA. AtFAR2 displays a very low activity with C18:1-CoA, and application of C14:0-CoA as a substrate generates only aldehyde and free fatty acid [Doan 2016]
Cofactors in Arabidopsis thaliana: NADPH [Doan 2009, Doan 2012]; NAD+ [Doan 2016]
KM in Arabidopsis thaliana: 0.00146 mM for [hexadecanoyl]-acyl carrier protein (in 100 mM phosphate buffer, pH 7.0, at 30°C) [Doan 2012]; 0.0036 mM for hexadecanoyl-CoA (in 100 mM phosphate buffer, pH 7.0, at 30°C) [Doan 2012]; 0.00531 mM for hexadecanal (pH 7.0, 30°C, recombinant enzyme) [Doan 2016]
Function in Arabidopsis thaliana: evolution (AtFAR2 is highly similar in properties and substrate specificity to AtFAR6) [Doan 2016]; malfunction (mutations in specific genes encoding fatty acid reductases (FAR) responsible for fatty alcohol production cause abnormal development of pollen. A disrupted AtFAR2 (MS2) gene in Arabidopsis thaliana results in pollen developing an abnormal exine layer and a reduced fertility phenotype) [Doan 2016]; physiological function (AtFAR2 is a fatty acid reductase from Arabidopsis thaliana that reduces fatty acyl-CoA and -ACP substrates into fatty alcohols, cf. EC 1.2.1.80. Enzyme AtFAR2 is the major enzyme responsible for exine layer functionality, AtFAR6 might provide functional redundancy to AtFAR2) [Doan 2016]
Localisation in Arabidopsis thaliana: chloroplast [Doan 2012]; chloroplast (enzyme AtFAR2 is targeted to chloroplasts) [Doan 2016]
pH optimum in Arabidopsis thaliana: low activity with alcohols and free fatty acids occurs at above pH 9.0 [Doan 2016]; 6 (with aldehyde substrates) [Doan 2016]
pH range in Arabidopsis thaliana: 4-10 [Doan 2012]
Temperature optimum in Arabidopsis thaliana: 30 °C (assay at) [Doan 2016]
Cloning in Arabidopsis thaliana: expressed in Escherichia coli Rosetta (DE3) cells [Doan 2009]; expressed in Saccharomyces cerevisiae strain W303-1A and in Nicotiana benthamiana leaves [Doan 2012]; gene FAR2, recombinant expression of His-tagged enzyme in Escherichia coli strain Rosetta (DE3), transient expression of GFP-tagged FAR2 in Nicotiana benthamiana leaves under control of CaMV 35S promoter via Agrobacterium tumefaciens strain V3101::pMP90 transfection method [Doan 2016]
Purification in Arabidopsis thaliana: HisTrap column chromatography and Ni2+ resin column chromatography [Doan 2012]; recombinant His-tagged enzyme from Escherichia coli strain Rosetta (DE3) by nickel affinity chromatography [Doan 2016]
Natural substrates and products in Marinobacter nauticus: arachidonoyl-CoA + NADPH + H+ -> arachidonic aldehyde + CoA + NADP+ (86% activity compared to hexadecanoyl-CoA) [Willis 2011]; cis-11-hexadecenal + CoA + NADP+ -> (E)-hexadec-11-enoyl-CoA + NADPh + H+ [Willis 2011]; dodecanoyl-CoA + NADPH + H+ -> dodecanal + CoA + NADP+ (26% activity compared to hexadecanoyl-CoA) [Willis 2011]; hexadecanoyl-CoA + NADPH + H+ -> 1-hexadecanal + CoA + NADP+ (100% activity) [Willis 2011]; the enzyme exhibits no detectable reduction with free fatty acids, less than 1% activity with acetaldehyde and propanal [Willis 2011]; octadecanoyl-CoA + NADPH + H+ -> octadecanal + CoA + NADP+ (69% activity compared to hexadecanoyl-CoA) [Willis 2011]; octanoyl-CoA + NADPH + H+ -> octanal + CoA + NADP+ (9% activity compared to hexadecanoyl-CoA) [Willis 2011]; oleoyl-CoA + NADPH + H+ -> oleic aldehyde + CoA + NADP+ (78% activity compared to hexadecanoyl-CoA) [Willis 2011]; palmitoleoyl-CoA + NADPH + H+ -> palmitoleic aldehyde + CoA + NADP+ (99% activity compared to hexadecanoyl-CoA) [Willis 2011]; tetradecanoyl-CoA + NADPH + H+ -> tetradecanal + CoA + NADP+ (60% activity compared to hexadecanoyl-CoA) [Willis 2011]
Cofactors in Marinobacter nauticus: NADPH [Willis 2011]
KM in Marinobacter nauticus: 0.004 mM for hexadecanoyl-CoA (at pH 7.0 and 37°C) [Willis 2011]; 0.05 mM for cis-11-hexadecenal (at pH 7.0 and 37°C) [Willis 2011]
Specific activity in Marinobacter nauticus: 0.015 µmol/min/mg (using octanoyl-CoA as substrate, at pH 7.0 and 37°C) [Willis 2011]; 0.034 µmol/min/mg (using dodecanoyl-CoA as substrate, at pH 7.0 and 37°C) [Willis 2011]; 0.04 µmol/min/mg (using octadecanoyl-CoA as substrate, at pH 7.0 and 37°C) [Willis 2011]; 0.044 µmol/min/mg (using oleoyl-CoA as substrate, at pH 7.0 and 37°C) [Willis 2011]; 0.049 µmol/min/mg (using arachidonoyl-CoA as substrate, at pH 7.0 and 37°C) [Willis 2011]; 0.057 µmol/min/mg (using hexadecanoyl-CoA as substrate, at pH 7.0 and 37°C) [Willis 2011]; 0.057 µmol/min/mg (using palmitoleyl-CoA as substrate, at pH 7.0 and 37°C) [Willis 2011]
Subunits in Marinobacter nauticus: x * 116000, SDS-PAGE [Willis 2011]
Molecular weight in Marinobacter nauticus: 116000 Da (x * 116000, SDS-PAGE) [Willis 2011]
pH optimum in Marinobacter nauticus: 7 [Willis 2011]
pH range in Marinobacter nauticus: 6.5-9 (optimal activity is at pH 7.0, with activity falling dramatically below pH 6.5 and above 9.0) [Willis 2011]
Cloning in Marinobacter nauticus: expressed in Escherichia coli strain TB1 [Willis 2011]
Purification in Marinobacter nauticus: amylose column chromatography, metal affinity column chromatography, and G25 Sephadex gel filtration [Willis 2011]
Natural substrates and products in Porphyromonas gingivalis: acetyl-CoA + NADH + H+ <=> acetaldehyde + CoA + NAD+ [Lan 2013]; butanoyl-CoA + NADH + H+ <=> butanal + CoA + NAD+ [Lan 2013]
Substrates and products in Porphyromonas gingivalis: substrate chain length specificity of the enzyme is C2-C12, highest activity with C12 substrate, overview. The overall activity of the enzyme is low compared to other PduP enzymes [Lan 2013]
Cofactors in Porphyromonas gingivalis: NADH [Lan 2013]
KM in Porphyromonas gingivalis: 0.076 mM for acetyl-CoA (recombinant enzyme, pH 7.15, 30°C) [Lan 2013]; 0.256 mM for butanoyl-CoA (recombinant enzyme, pH 7.15, 30°C) [Lan 2013]
kcat in Porphyromonas gingivalis: 0.08 s-1 for acetyl-CoA (recombinant enzyme, pH 7.15, 30°C) [Lan 2013]; 0.19 s-1 for butanoyl-CoA (recombinant enzyme, pH 7.15, 30°C) [Lan 2013]
kcat/KM in Porphyromonas gingivalis: 0.7 mM-1 s-1 for butanoyl-CoA (recombinant enzyme, pH 7.15, 30°C) [Lan 2013]; 1.1 mM-1 s-1 for acetyl-CoA (recombinant enzyme, pH 7.15, 30°C) [Lan 2013]
Specific activity in Porphyromonas gingivalis: 2.2 µmol/min/mg (about, with butanoyl-CoA, pH 7.15, 30°C) [Lan 2013]
pH optimum in Porphyromonas gingivalis: 7.15 (assay at) [Lan 2013]
Temperature optimum in Porphyromonas gingivalis: 30 °C (assay at) [Lan 2013]
Oxidation stability in Porphyromonas gingivalis: the enzyme is oxygen-tolerant [Lan 2013]
Cloning in Porphyromonas gingivalis: gene pduP, recombinant expression in Escherichia coli strain JCL166, strain JCL166 cannot grow anaerobically unless complemented by an exogenous fermentation pathway such as n-butanol biosynthesis. Recombinant coexpression of PduP with the enzymes of the n-butanol synthesis pathway in Synechococcus elongatus strain PCC 7942 does not result in autotrophic n-butanol production, the enzyme from Porphyromonas gingivalis cannot enable anaerobic growth rescue [Lan 2013]
Substrates and products in Pisum sativum: hexadecanoyl-CoA + NAD(P)H -> hexadecanal + NAD(P)+ [Vioque 1997]; hexadecanoyl-CoA + NADH + H+ <=> hexadecanal + CoA + NAD+ [Vioque 1997]
Cofactors in Pisum sativum: NAD(P)H (NADPH is prefered for alcohol formation, NADH is prefered for aldehyde formation) [Vioque 1997]
KM in Pisum sativum: 0.0016 mM for NADH (aldehyde generation) [Vioque 1997]; 0.0032 mM for NADPH (aldehyde generation) [Vioque 1997]; 0.0075 mM for NADPH (alcohol generation) [Vioque 1997]; 0.0151 mM for NADH (alcohol generation) [Vioque 1997]
Specific activity in Pisum sativum: 0.0024 µmol/min/mg (alcohol-generating enzyme) [Vioque 1997]; 0.96 µmol/min/mg (aldehyde-generating enzyme) [Vioque 1997]
Subunits in Pisum sativum: x * 58000, alcohol-generating enzyme, SDS-PAGE [Vioque 1997]; x * 28000, aldehyde-generating enzyme, SDS-PAGE [Vioque 1997]
Molecular weight in Pisum sativum: 28000 Da (x * 28000, aldehyde-generating enzyme, SDS-PAGE) [Vioque 1997]; 58000 Da (x * 58000, alcohol-generating enzyme, SDS-PAGE) [Vioque 1997]
Purification in Pisum sativum: alcohol-generating and aldehyde-generating acyl-CoA reductases, Blue A agarose, gel filtration, hexadecanoyl-CoA affinity chromatography [Vioque 1997]
Reaction and mechanism in Bos taurus: hexadecanal + CoA + NAD+ = hexadecanoyl-CoA + NADH + H+ (also acts, more slowly, on octadecanoyl-CoA) [Johnson 1972]
Substrates and products in Bos taurus: hexadecanoyl-CoA + NADH -> hexadecanal + NAD+ + CoA (reduction of NAD+ is at most 5% of the rate of NADH oxidoreduction, the enzyme is primarily a reductase and not an aldehyde dehydrogenase) [Johnson 1972]; octadecanoyl-CoA + NADH -> octadecanal + NAD+ + CoA (slowly, octadecanoyl-CoA is identical with stearoyl-CoA) [Johnson 1972]
Cofactors in Bos taurus: NADH [Johnson 1972]
Inhibitors (-) in Bos taurus: HgCl2 [Johnson 1972]; p-chloromercuribenzoate [Johnson 1972]
Specific activity in Bos taurus: 321 µmol/min/mg [Johnson 1972]
Source tissue in Bos taurus: cardiac muscle [Johnson 1972]
Molecular weight in Bos taurus: 85000-95000 Da (gel filtration) [Johnson 1972]
pH optimum in Bos taurus: 7.2 [Johnson 1972]
pH range in Bos taurus: 6.5-9 (pH 6.5 and pH 9.0: about 20% of maximum activity) [Johnson 1972]
Temperature optimum in Bos taurus: 37 °C (assay at) [Johnson 1972]
Purification in Bos taurus: heating, ammonium sulfate, gel filtration [Johnson 1972]
Natural substrates and products in Anser anser / Gallus gallus: 2-methyl-1-hexadecanoyl-CoA + NADPH + H+ -> 2-methyl-1-hexadecanal + CoA + NADP+ [Hellenbrand 2011]; hexadecanoyl-CoA + NADPH + H+ -> 1-hexadecanal + CoA + NADP+ (preferred substrate) [Hellenbrand 2011]; the enzyme is highly active with hexadecanoyl-CoA and shows lower activity with tetradecanoyl-CoA or octadecanoyl-CoA [Hellenbrand 2011]
Cofactors in Anser anser / Gallus gallus: NADPH (dependent on) [Hellenbrand 2011]
Activators (+) in Anser anser / Gallus gallus: bovine serum albumin (addition of BSA into assays with 0.02 mM acyl-CoA gives about 5fold higher enzyme activity) [Hellenbrand 2011]; Mg2+ (addition of up to 1 mM MgCl2 stimulates the enzymatic activity 2fold) [Hellenbrand 2011]
Localisation in Anser anser / Gallus gallus: membrane [Hellenbrand 2011]
Source tissue in Anser anser / Gallus gallus: uropygial gland [Hellenbrand 2011]
pH optimum in Anser anser / Gallus gallus: 6.5 [Hellenbrand 2011]
Thermal stability in Anser anser / Gallus gallus: 37 °C (the enzymatic activity is constant for up to 15 min at 37°C) [Hellenbrand 2011]
Cloning in Anser anser / Gallus gallus: expressed in Saccharomyces cerevisiae [Hellenbrand 2011]
Natural substrates and products in Tyto alba: 2-methyl-1-hexadecanoyl-CoA + NADPH + H+ -> 2-methyl-1-hexadecanal + CoA + NADP+ [Hellenbrand 2011]; hexadecanoyl-CoA + NADPH + H+ -> 1-hexadecanal + CoA + NADP+ (preferred substrate) [Hellenbrand 2011]; the enzyme is highly active with hexadecanoyl-CoA and shows lower activity with tetradecanoyl-CoA or octadecanoyl-CoA [Hellenbrand 2011]
Cofactors in Tyto alba: NADPH (dependent on) [Hellenbrand 2011]
Activators (+) in Tyto alba: bovine serum albumin (addition of 0.016 mM BSA into assays with 0.02 mM acyl-CoA gives about 5fold higher enzyme activity) [Hellenbrand 2011]; Mg2+ (addition of up to 1 mM MgCl2 stimulates the enzymatic activity 2fold) [Hellenbrand 2011]
Localisation in Tyto alba: membrane [Hellenbrand 2011]
Source tissue in Tyto alba: uropygial gland [Hellenbrand 2011]
pH optimum in Tyto alba: 6.5 [Hellenbrand 2011]
Thermal stability in Tyto alba: 37 °C (the enzymatic activity is constant for up to 15 min at 37°C) [Hellenbrand 2011]
Cloning in Tyto alba: expressed in Saccharomyces cerevisiae [Hellenbrand 2011]
Substrates and products in Anas platyrhynchos: hexadecanoyl-CoA + NAD(P)H -> hexadecanal + NAD(P)+ (NADH gives almost 60% of the activity obtained with NADPH, after palmitoyl-CoA affinity column purification enzyme is absolutely dependent on NADPH as cofactor) [Wang 1995]
Cofactors in Anas platyrhynchos: NAD(P)H (after palmitoyl-CoA affinity column purification enzyme is absolutely dependent on NADPH as cofactor) [Wang 1995]
Activators (+) in Anas platyrhynchos: bovine serum albumin (2 mg/ml, 5fold increase in enzyme activity) [Wang 1995]; Lipids (150% increase in activity) [Wang 1995]
KM in Anas platyrhynchos: 0.029 mM for hexadecanoyl-CoA [Wang 1995]; 0.067 mM for NADPH [Wang 1995]
Specific activity in Anas platyrhynchos: 0.033 µmol/min/mg [Wang 1995]
Localisation in Anas platyrhynchos: membrane [Wang 1995]
Source tissue in Anas platyrhynchos: uropygial gland [Wang 1995]
Subunits in Anas platyrhynchos: x * 56000, SDS-PAGE [Wang 1995]
Molecular weight in Anas platyrhynchos: 56000 Da (x * 56000, SDS-PAGE) [Wang 1995]
Purification in Anas platyrhynchos: solubilization from microsomal preparation with 20% glycerol and 3 M NaCl, affinity chromatography [Wang 1995]
Substrates and products in Acinetobacter calcoaceticus: docosanoyl-CoA + NADPH -> docosanal + NADP+ (12.7% of activity with hexadecanoyl-CoA) [Reiser 1997]; eicosanoyl-CoA + NADPH -> eicosanal + NADP+ (7.8% of activity with hexadecanoyl-CoA) [Reiser 1997]; hexadecanoyl-CoA + NADPH + H+ -> hexadecanal + CoA + NADP+ [Reiser 1997]; octadecanoyl-CoA + NADPH + H+ -> octadecanal + CoA + NADP+ (77.2% of activity with hexadecanoyl-CoA) [Reiser 1997]; tetradecanoyl-CoA + NADPH + H+ -> tetradecanal + CoA + NADP+ (65.1% of activity with hexadecanoyl-CoA) [Reiser 1997]
Cofactors in Acinetobacter calcoaceticus: NADPH [Reiser 1997]
Subunits in Acinetobacter calcoaceticus: x * 32000, enzyme expressed in Escherichia coli, SDS-PAGE [Reiser 1997]
Molecular weight in Acinetobacter calcoaceticus: 32000 Da (x * 32000, enzyme expressed in Escherichia coli, SDS-PAGE) [Reiser 1997]
Cloning in Acinetobacter calcoaceticus: expression in Escherichia coli [Reiser 1997]
Substrates and products in Acinetobacter: decanoyl-CoA + NAD(P)H -> decanal + NAD(P)+ (2.5% of activity with tetradecanoyl-CoA) [Ishige 2002]; dodecanoyl-CoA + NAD(P)H -> dodecanal + NAD(P)+ (33% of activity with tetradecanoyl-CoA) [Ishige 2002]; eicosanoyl-CoA + NAD(P)H -> eicosanal + NAD(P)+ (2.5% of activity with tetradecanoyl-CoA) [Ishige 2002]; hexadecanoyl-CoA + NAD(P)H -> hexadecanal + NAD(P)+ (90% of activity with tetradecanoyl-CoA) [Ishige 2002]; octadecanoyl-CoA + NAD(P)H -> octadecanal + NAD(P)+ (44% of activity with tetradecanoyl-CoA) [Ishige 2002]; tetradecanoyl-CoA + NAD(P)H -> tetradecanal + NAD(P)+ [Ishige 2002]
Subunits in Acinetobacter: x * 33000, enzyme expressed in Escherichia coli, SDS-PAGE [Ishige 2002]
Molecular weight in Acinetobacter: 33000 Da (x * 33000, enzyme expressed in Escherichia coli, SDS-PAGE) [Ishige 2002]
Cloning in Acinetobacter: expression in Escherichia coli [Ishige 2002]
Substrates and products in Photobacterium leiognathi: hexadecanoyl-CoA + NAD(P)H -> hexadecanal + NAD(P)+ [Lee 1997]
Cofactors in Photobacterium leiognathi: NAD(P)H [Lee 1997]
Specific activity in Photobacterium leiognathi: 20.0 light emission units/mg after 4 min incubation in luciferase coupled assay [Lee 1997]
Variants in Photobacterium leiognathi: C171S (99% of wild-type activity) [Lee 1997]; C279S (79% of wild -type activity) [Lee 1997]; C286S (2% of wild-type activity) [Lee 1997]
Cloning in Photobacterium leiognathi: expression in Escherichia coli [Lee 1997]
Natural substrates and products in Acinetobacter baylyi: a fatty acyl-CoA + 2 NADPH + 2 H+ -> a fatty aldehyde + CoA + 2 NADP+ [Lehtinen 2018]
Cofactors in Acinetobacter baylyi: NADPH [Lehtinen 2018]
Localisation in Acinetobacter baylyi: membrane [Lehtinen 2018]
Substrates and products in Photobacterium phosphoreum: hexadecanoyl-CoA + NAD(P)H -> hexadecanal + NAD(P)+ [Lee 1997]
Cofactors in Photobacterium phosphoreum: NAD(P)H [Lee 1997]
Variants in Photobacterium phosphoreum: C171S (77% of wild-type activity) [Lee 1997]; C279S (90% of wild-type activity) [Lee 1997]; C286S (9% of wild-type activity) [Lee 1997]
Cloning in Photobacterium phosphoreum: expression in Escherichia coli [Lee 1997]
Source tissue in Simmondsia chinensis: seed [Metz 2000]
Subunits in Simmondsia chinensis: monomer (1 * 56000, SDS-PAGE) [Metz 2000]
Molecular weight in Simmondsia chinensis: 49000 Da (gel filtration) [Metz 2000]; 56000 Da (1 * 56000, SDS-PAGE) [Metz 2000]
Cloning in Simmondsia chinensis: expression in Escherichia coli and Brassica napus [Metz 2000]
Purification in Simmondsia chinensis: Blue A agarose, Sephacryl S-100, palmitoyl-CoA agarose [Metz 2000]
Natural substrates and products in Euglena gracilis: hexadecanoyl-CoA + NADPH + H+ -> hexadecanal + CoA + NADP+ (24% conversion efficiency) [Teerawanichpan 2010]; tetradecanoyl-CoA + NADPH + H+ -> tetradecanal + CoA + NADP+ (preferred substrate, 34% conversion efficiency) [Teerawanichpan 2010]
Cofactors in Euglena gracilis: NADPH [Teerawanichpan 2010]
Cloning in Euglena gracilis: expressed in Saccharomyces cerevisiae strain H1246 [Teerawanichpan 2010]
Substrates and products in Acinetobacter calcoaceticus BD413: docosanoyl-CoA + NADPH -> docosanal + NADP+ (12.7% of activity with hexadecanoyl-CoA) [Reiser 1997]; eicosanoyl-CoA + NADPH -> eicosanal + NADP+ (7.8% of activity with hexadecanoyl-CoA) [Reiser 1997]; hexadecanoyl-CoA + NADPH + H+ -> hexadecanal + CoA + NADP+ [Reiser 1997]; octadecanoyl-CoA + NADPH + H+ -> octadecanal + CoA + NADP+ (77.2% of activity with hexadecanoyl-CoA) [Reiser 1997]; tetradecanoyl-CoA + NADPH + H+ -> tetradecanal + CoA + NADP+ (65.1% of activity with hexadecanoyl-CoA) [Reiser 1997]

Enzyme: EC 1.2.1.42: hexadecanal dehydrogenase (acylating).
Class: Oxidoreductases > Acting on the aldehyde or oxo group of donors > With NAD+ or NADP+ as acceptor
Synonyms: AtFAR2, CoA-acylating aldehyde dehydrogenase, coenzyme A-acylating aldehyde dehydrogenase, dehydrogenase, hexadecanal (acylating), FACoAR, FAR, FAR1, FAR2, FAR6, fatty acid reductase, fatty acyl-CoA reductase, MS2, PduP
KEGG pathways: Benzoate degradation; Biosynthesis of secondary metabolites; Butanoate metabolism; Microbial metabolism in diverse environments; Phenylalanine metabolism; Pyruvate metabolism
MetaCyc pathways: 2-aminoethylphosphonate degradation I; 2-deoxy-D-ribose degradation I; 2-deoxy-alpha-D-ribose 1-phosphate degradation; 2-hydroxypenta-2,4-dienoate degradation; L-threonine degradation IV; acetylene degradation (anaerobic); alkane biosynthesis II; ethanol degradation I; ethanolamine utilization; heterolactic fermentation; mixed acid fermentation; pyruvate fermentation to butanol I; pyruvate fermentation to butanol II (engineered); pyruvate fermentation to ethanol I; pyruvate fermentation to ethanol III; sulfoacetaldehyde degradation IV; superpathway of fermentation (Chlamydomonas reinhardtii); triethylamine degradation; wax esters biosynthesis II
BRENDA pathways: 3-phenylpropionate degradation; aerobic toluene degradation; ethanol fermentation; threonine metabolism
Protein in Arabidopsis thaliana: FAR6 (B9TSP7), FAR2 (Q08891), FAR1 (Q39152) (FAR6 (B9TSP7): isozyme FAR6; ecotype Columbia; FAR2 (Q08891): isozyme FAR2; ecotype Columbia; FAR1 (Q39152): isozyme FAR1; ecotype Columbia) [Doan 2009]; studied in [Doan 2012]; FAR2 (Q08891) [Doan 2016]
Names used in Arabidopsis thaliana: FAR1 (isozyme) [Doan 2009]; FAR2 (isozyme) [Doan 2009]; FAR6 (isozyme) [Doan 2009]; fatty acyl-CoA reductase [Doan 2009]; FAR6 [Doan 2012]; fatty acid reductase [Doan 2012]; AtFAR2 [Doan 2016]; FAR2 [Doan 2016]; MS2 [Doan 2016]
Protein in Marinobacter nauticus: studied in [Willis 2011]
Names used in Marinobacter nauticus: FACoAR [Willis 2011]; fatty acyl-CoA reductase [Willis 2011]
Protein in Porphyromonas gingivalis: studied in [Lan 2013]
Names used in Porphyromonas gingivalis: CoA-acylating aldehyde dehydrogenase [Lan 2013]; coenzyme A-acylating aldehyde dehydrogenase [Lan 2013]; PduP [Lan 2013]
Protein in Pisum sativum: studied in [Vioque 1997]
Protein in Bos taurus: studied in [Johnson 1972]
Protein in Anser anser / Gallus gallus: studied in [Hellenbrand 2011]
Names used in Anser anser / Gallus gallus: FAR1 [Hellenbrand 2011]; fatty acyl-CoA reductase [Hellenbrand 2011]
Protein in Tyto alba: barn owl [Hellenbrand 2011]
Names used in Tyto alba: FAR1 [Hellenbrand 2011]; fatty acyl-CoA reductase [Hellenbrand 2011]
Protein in Anas platyrhynchos: studied in [Wang 1995]
Protein in Acinetobacter calcoaceticus: studied in [Reiser 1997]
Protein in Acinetobacter: sp. strain M-1 [Ishige 2002]
Protein in Photobacterium leiognathi: studied in [Lee 1997]
Protein in Acinetobacter baylyi: acr1 (Q6F7B8) [Lehtinen 2018]
Names used in Acinetobacter baylyi: ACIAD3383 [Lehtinen 2018]; Acr1 [Lehtinen 2018]; FAR [Lehtinen 2018]; fatty acyl-CoA reductase [Lehtinen 2018]
Protein in Photobacterium phosphoreum: studied in [Lee 1997]
Protein in Simmondsia chinensis: studied in [Metz 2000]
Protein in Euglena gracilis: studied in [Teerawanichpan 2010]
Names used in Euglena gracilis: FAR [Teerawanichpan 2010]; fatty acyl-CoA reductase [Teerawanichpan 2010]
Protein in Acinetobacter calcoaceticus BD413: studied in [Reiser 1997]

References:
[Johnson 1972] Johnson, R.C.; Gilbertson, J.R. Isolation, characterization, and partial purification of a fatty acyl coenzyme A reductase from bovine cardiac muscle (1972), J. Biol. Chem., 247, 6991-6998.
[Wang 1995] Wang, X.; Kolattukudy, P.E. Solubilization, purification and characterization of fatty acyl-CoA reductase from duck uropygial gland (1995), Biochem. Biophys. Res. Commun., 208, 210-215.
[Lee 1997] Lee, C.Y.; Meighen, E.A. Cysteine-286 as the site of acylation of the lux-specific fatty acyl-CoA reductase (1997), Biochim. Biophys. Acta, 1338, 215-222.
[Vioque 1997] Vioque, J.; Kolattukudy, P.E. Resolution and purification of an aldehyde-generating and an alcohol-generating fatty acyl-CoA reductase from pea leaves (Pisum sativum L.) (1997), Arch. Biochem. Biophys., 340, 64-72.
[Reiser 1997] Reiser, S.; Somerville, C. Isolation of mutants of Acinetobacter calcoceticus deficient in wax ester synthesis and complementation of one mutation with a gene encoding a fatty acyl coenzyme A reductase (1997), J. Bacteriol., 179, 2969-2975.
[Ishige 2002] Ishige, T.; Tani, a.; Takabe, K.; Kawasaki, K.; Sakai, Y.; Kato, N. Wax ester production from n-alkanes by Acinetobacter sp. strain M-1: ultrastructure of cellular inclusions and role of acyl coenzyme A reductase (2002), Appl. Environ. Microbiol., 68, 1192-1195.
[Metz 2000] Metz, J.G.; Pollard, M.R.; Anderson, L.; Hayes, T.R.; Lassner, M.W. Purification of a jojoba embryo fatty acyl-coenzyme A reductase and expression of its cDNA in high erucic acid rapeseed (2000), Plant Physiol., 122, 635-644.
[Doan 2009] Doan, T.T.; Carlsson, A.S.; Hamberg, M.; Buelow, L.; Stymne, S.; Olsson, P. Functional expression of five Arabidopsis fatty acyl-CoA reductase genes in Escherichia coli (2009), J. Plant Physiol., 166, 787-796.
[Teerawanichpan 2010] Teerawanichpan, P.; Qiu, X. Fatty acyl-CoA reductase and wax synthase from Euglena gracilis in the biosynthesis of medium-chain wax esters (2010), Lipids, 45, 263-273.
[Willis 2011] Willis, R.M.; Wahlen, B.D.; Seefeldt, L.C.; Barney, B.M. Characterization of a fatty acyl-CoA reductase from Marinobacter aquaeolei VT8: a bacterial enzyme catalyzing the reduction of fatty acyl-CoA to fatty alcohol (2011), Biochemistry, 50, 10550-10558.
[Doan 2012] Doan, T.T.; Domergue, F.; Fournier, A.E.; Vishwanath, S.J.; Rowland, O.; Moreau, P.; Wood, C.C.; Carlsson, A.S.; Hamberg, M.; Hofvander, P. Biochemical characterization of a chloroplast localized fatty acid reductase from Arabidopsis thaliana (2012), Biochim. Biophys. Acta, 1821, 1244-1255.
[Hellenbrand 2011] Hellenbrand, J.; Biester, E.M.; Gruber, J.; Hamberg, M.; Frentzen, M. Fatty acyl-CoA reductases of birds (2011), BMC Biochem., 12, 64.
[Doan 2016] Doan, T.T.; Carlsson, A.S.; Stymne, S.; Hofvander, P. Biochemical characteristics of AtFAR2, a fatty acid reductase from Arabidopsis thaliana that reduces fatty acyl-CoA and -ACP substrates into fatty alcohols (2016), Acta Biochim. Pol., 63, 565-570 .
[Lan 2013] Lan, E.; Ro, S.; Liao, J. Oxygen-tolerant coenzyme A-acylating aldehyde dehydrogenase facilitates efficient photosynthetic n-butanol biosynthesis in cyanobacteria (2013), Energy Environ. Sci., 6, 2672-2681 .
[Lehtinen 2018] Lehtinen, T.; Efimova, E.; Santala, S.; Santala, V. Improved fatty aldehyde and wax ester production by overexpression of fatty acyl-CoA reductases (2018), Microb. Cell Fact., 17, 19 .